Pathway figure: Proposed model of the combined effect of ROR1 inhibition and erlotinib treatment in non-small cell lung cancer cell lines via inhibition of the AKT/mTOR signaling pathway
Paper: Blocking ROR1 enhances the roles of erlotinib in lung adenocarcinoma cell lines. Hui-Li Wang, et al. Oncol Lett. 2019 Sep;18(3):2977-2984. PMC6704288, F5
Text mining of the figure suggests these Homo sapiens genes: IRS1, ROR1, PTEN, MTOR, EGFR

Caption: Proposed model of the combined effect of ROR1 inhibition and erlotinib treatment in non-small cell lung cancer cell lines via inhibition of the AKT/mTOR signaling pathway. Inhibition of ROR1 significantly decreased the activity of IRS-1, AKT, mTOR and p70S6K, and activated GSK-3α/β and PTEN, which are two negative regulators of PI3K/AKT signaling. This enhances cell apoptosis, and reduces cell proliferation and survival. ROR1, receptor tyrosine kinase-like orphan receptor 1; IRS-1, insulin receptor substrate 1; GSK-3α/β, glycogen synthase kinase-3α/β; p, phosphorylated; EGFR, epidermal growth factor receptor.
